Four key KEGG pathways in plant disease resistance
Transcriptome analysis reveals defense responses of alfalfa seedling roots to Sclerotium rolfsii
. Shizhen Jia, et al. Front Plant Sci. 2025;16(NA). PMC12038447, F9

The four key KEGG pathways in plant disease resistance. From top to bottom, the pathways are: Plant-pathogen interaction (KO04626), MAPK signaling pathway- plant (KO04016), Plant hormone signaling (KO04075), Phenylpropanoid biosynthesis (KO00940). PAL, phenylalanine ammonia-lyase; C4H, cinnamate-4-hydroxylase; 4CL, 4-coumarate-CoA ligase; CHS, Chalcone Synthase; CHI, Chalcone Isomerase

Text mining of the figure suggests these Homo sapiens genes: MAPK1, MAPK3, MAPK11, MAPK12, MAPK13, MAPK14, MAPK8, MAPK9, MAPK10, DECR1, CYBA, CYBB, DUOX1, DUOX2, NCF1, NCF2, NCF4, NOX1, NOX3, NOX4, NOX5, RAC1, MAP2K1, SFRP4, MAP2K3, ZNF346, TBX1, TMEM37, PAM, LRIT1, SHCBP1, LYST
